Organism: Homo sapiens
Source: DisGeNet, disease

Members (2):
PDZD7, USH2A

Category: USHER SYNDROME, TYPE IIA